PINK1/PARKIN pathway activation in polarized mitochondria
The Links between Parkinson’s Disease and Cancer. Maria Ejma, et al. Biomedicines. 2020 Oct;8(10):416. PMC7602272, F1

PINK1/PARKIN pathway activation in polarized mitochondria. Depolarization of mitochondria/mitochondrial damage activates PARKIN-dependent mitophagy by induction of PINK-1 kinase in the outer mitochondrial membrane (OMM). Loss of membrane potential necessary for component replacement is responsible for increased concentration of PINK1 in the OMM. PINK1 stabilizes and phosphorylates Parkin, which, when activated, is responsible for ubiquitinylation of proteins on mitochondrial surface, which is a signal for proteasomes to degrade the mitochondrion. In polarized mitochondria, PINK1 is continuously being imported into the mitochondrial intermembrane space, where it is degraded by PARL proteases. Low levels of PINK1 prevent mitophagy of healthy mitochondria.

Text mining of the figure suggests these Homo sapiens genes: PSMA1, PSMA2, PSMA3, PSMA4, PSMA5, PSMA6, PSMA7, PSMA8, PSMB1, PSMB10, PSMB2, PSMB3, PSMB4, PSMB5, PSMB6, PSMB7, PSMB8, PSMB9, PSMC1, PSMC2, PSMC3, PSMC4, PSMC5, PSMC6, PSMD1, PSMD10, PSMD11, PSMD12, PSMD13, PSMD14, PSMD2, PSMD3, PSMD4, PSMD5, PSMD6, PSMD7, PSMD8, PSMD9, PSME1, PSME2, PSME3, PSMF1, SEM1, USP5, PINK1, ERVK-8, ERVK-10, ERVK-9, ERVK-21, ERVK-18, ERVK-25, ERVK-24, ERVK-19, PARL
